MNXR123962: reaction in the MetaNetX namespace

Reaction: methyl-O-4-beta-D-glucuronosyl-(1->4)-alpha-D-galacturonosyl-(1->4)-beta-D-glucuronosyl-(1->4)-alpha-D-glucosyl-(C55 omega-saturated dolichyl phosphate) (MNXM147526) [side 1] = methyl-O-4-beta-D-glucuronosyl-(1->4)-alpha-D-galacturonosyl-(1->4)-beta-D-glucuronosyl-(1->4)-alpha-D-glucosyl-(C55 omega-saturated dolichyl phosphate) (MNXM147526) [side 2]
Mass and charge balanced. Transport between compartments.
Compounds:
- methyl-O-4-beta-D-glucuronosyl-(1->4)-alpha-D-galacturonosyl-(1->4)-beta-D-glucuronosyl-(1->4)-alpha-D-glucosyl-(C55 omega-saturated dolichyl phosphate) (MNXM147526; metacycM:CPD-17889), C80H127O27P, charge -4, SMILES CO[C@H]1[C@H](O)[C@@H](O)[C@H](O[C@@H]2[C@H](O)[C@@H](O)[C@@H](O[C@H]3[C@H](O)[C@@H](O)[C@H](O[C@H]4[C@H](O)[C@@H](O)[C@@H](OP(=O)([O-])OCCC(C)CC/C=C(/C)CC/C=C(/C)CC/C=C(/C)CC/C=C(/C)CC/C=C(/C)CC/C=C(/C)CC/C=C(/C)CC/C=C(\C)CC/C=C(\C)CCCC(C)C)O[C@@H]4CO)O[C@@H]3C(=O)[O-])O[C@@H]2C(=O)[O-])O[C@@H]1C(=O)[O-]

The same reaction in each source database:
- MetaCyc TRANS-RXN-274: methyl-O-4-beta-D-glucuronosyl-(1->4)-alpha-D-galacturonosyl-(1->4)-beta-D-glucuronosyl-(1->4)-alpha-D-glucosyl-(C55 omega-saturated dolichyl phosphate) [inside] => methyl-O-4-beta-D-glucuronosyl-(1->4)-alpha-D-galacturonosyl-(1->4)-beta-D-glucuronosyl-(1->4)-alpha-D-glucosyl-(C55 omega-saturated dolichyl phosphate) [outside]
- ModelSEED rxn41455: methyl-O-4-beta-D-GlcA-(1->4)-alpha-D-GalA-(1->4)-beta-D-GlcA-(1->4)-beta-D-Glc-DolP [inside] = methyl-O-4-beta-D-GlcA-(1->4)-alpha-D-GalA-(1->4)-beta-D-GlcA-(1->4)-beta-D-Glc-DolP [outside]
